Regulated entity: CRK
Type: protein
Organism: Homo sapiens
Identifier: P46108
Protein name: Adapter molecule crk

Curated causal relations that act on it:
DOK4 (Docking protein 4) up-regulates CRK by binding.
  Evidence (PMID 12730241; Homo sapiens, muscle, skeletal muscle, kidney): Insulin receptor-phosphorylated irs5/dok4 associates with rasgap, crk, src, and fyn, but not phosphatidylinositol 3-kinase p85, grb2, shp-2, nck, or phospholipase cgamma src homology 2 domains, and activates mapk in cells.

DOK7 (Protein Dok-7) up-regulates the activity of CRK by binding.
  Evidence (PMID 20603078; Mus musculus, C2C12 cell): Here, we identify two tyrosine residues in Dok-7 that are phosphorylated by Agrin stimulation, and show that two proteins, Crk and Crk-L, are recruited to these phosphorylation sites in Dok-7.

EPHA3 (Ephrin type-A receptor 3) up-regulates CRK by binding.
  Evidence (PMID 11870224; Homo sapiens, HEK-293 cell): Our results suggest that recruitment of crkii and activation of rho signalling are responsible for epha3-mediated cell rounding, blebbing and de-adhesion, and that ephrin-a5-mediated receptor clustering and epha3 tyrosine kinase activity are essential for this response

PDGFRA (Platelet-derived growth factor receptor alpha) up-regulates CRK by binding.
  Evidence (PMID 19426560; Homo sapiens): Crk can interact directly with tyrosine kinase receptors (for example pdgfr?) And can transmit signals downstream
  Evidence (PMID 10733900; Homo sapiens): Crk could bind to both pdgf alpha- and beta-receptors in vivo.

PDGFRB (Platelet-derived growth factor receptor beta) up-regulates CRK by binding.
  Evidence (PMID 19426560; Homo sapiens): Crk can interact directly with tyrosine kinase receptors and can transmit signals downstream
  Evidence (PMID 10733900; Homo sapiens): Crk could bind to both pdgf alpha- and beta-receptors in vivo

MAP2K6 (Dual specificity mitogen-activated protein kinase kinase 6) up-regulates CRK by phosphorylation.
  Evidence (PMID 8663074; Homo sapiens): Mapkk6 was shown to phosphorylate and specifically activate the p38/mpk2 sub-family of the mitogen-activated protein kinase superfamily.

ABL1 (Tyrosine-protein kinase ABL1) down-regulates the activity of CRK by phosphorylation at Tyr221 (GGPEPGPyAQPSVNT).
  Evidence (PMID 21602891; Homo sapiens): Abl induces phosphorylation at y251 in vivo, and that the kinetics of phosphorylation at y251 and the negative regulatory y221 site in vitro are similar.
  Evidence (PMID 21779437; Homo sapiens): Negative regulation of crk by abl is essential for the antitumorigenic effects of ephrinb2,similar pathways may operate for crkl

ABL2 (Tyrosine-protein kinase ABL2) down-regulates CRK by phosphorylation at Tyr221 (GGPEPGPyAQPSVNT).
  Evidence (PMID 15886098; Homo sapiens, breast): Abl2 kinase activity toward crk leads to increased phosphorylation of crk, inhibiting this cytoskeletal regulator by promoting intramolecular over intermolecular associations.
  Evidence (PMID 15886098; Mus musculus): Rin1 binds to the abl sh3 and sh2 domains, and these interactions stimulate abl2 catalytic activity. This leads to increased phosphorylation of crk and crkl, inhibiting these cytoskeletal regulators by promoting intramolecular over intermolecular associations. the ability of crk to function as an adaptor protein is negatively regulated and terminated by phosphorylation on y221, which results in an intramolecular sh2-ptyr clamp, thereby resulting in the disassembly of crk-mediated signaling complexes

EGFR (Epidermal growth factor receptor) down-regulates the activity of CRK by phosphorylation at Tyr221 (GGPEPGPyAQPSVNT).
  Evidence (PMID 9642287; Homo sapiens, HEK-293 cell): To address these questions, we have developed an antibody that specifically recognizes the CrkII protein phosphorylated on Tyr221, and we found that the EGF receptor directly phosphorylates CrkII on Tyr221. Furthermore, we observed that the phosphorylation of Tyr221 of CrkII correlated with its dissociation from the EGF receptor, implicating the phosphorylation of Tyr221 in the negative feedback of binding to the EGF receptor.

IGF1R (Insulin-like growth factor 1 receptor) down-regulates the activity of CRK by phosphorylation at Tyr221 (GGPEPGPyAQPSVNT).
  Evidence (PMID 9480911; Mus musculus, NIH-3T3 cell): On activation of the IGF-I receptor, Crk-II binds to phosphorylated tyrosine residues, especially in the juxtamembrane region. As a result of this binding, the IGF-I receptor kinase phosphorylates Tyr-221 of Crk-II, resulting in a change in intramolecular folding and binding of the SH2 domain to the phosphorylated Tyr-221, which causes rapid disassociation of the Crk-II-IGF-I receptor complex.